Curated chemical-gene interactions, Comparative Toxicogenomics Database (part 2 of 2)
Organism: Mus musculus

- [the compound results in decreased hippocampal interneuron differentiation] which results in decreased expression of CCK protein, in Hippocampus (PMID 26976041)
- [the compound results in decreased hippocampal interneuron differentiation] which results in decreased inhibitory postsynaptic potential, in CA1 Region, Hippocampal, Pyramidal Cells (PMID 26976041)
- [the compound results in decreased hippocampal interneuron differentiation] which results in decreased trans-synaptic signaling by endocannabinoid, modulating synaptic transmission, in CA1 Region, Hippocampal, Pyramidal Cells (PMID 26976041)
- the compound inhibits the reaction [[amyloid beta-protein (25-35) results in increased import into cell] which results in increased uptake of Ethidium], in Cerebral Cortex, Astrocytes, Cells, Cultured (PMID 27757991)
- the compound inhibits the reaction [[amyloid beta-protein (25-35) results in increased import into cell] which results in increased uptake of Ethidium], in Hippocampus, Astrocytes (PMID 27757991)
- the compound inhibits the reaction [[amyloid beta-protein (25-35) results in increased import into cell] which results in increased uptake of Ethidium], in CA1 Region, Hippocampal, Pyramidal Cells (PMID 27757991)
- Rimonabant inhibits the reaction [the compound inhibits the reaction [[amyloid beta-protein (25-35) results in increased import into cell] which results in increased uptake of Ethidium]], in Cerebral Cortex, Astrocytes, Cells, Cultured (PMID 27757991)
- Rimonabant inhibits the reaction [the compound inhibits the reaction [[amyloid beta-protein (25-35) results in increased import into cell] which results in increased uptake of Ethidium]], in Hippocampus, Astrocytes (PMID 27757991)
- Rimonabant inhibits the reaction [the compound inhibits the reaction [[amyloid beta-protein (25-35) results in increased import into cell] which results in increased uptake of Ethidium]], in CA1 Region, Hippocampal, Pyramidal Cells (PMID 27757991)
- SR 144528 inhibits the reaction [the compound inhibits the reaction [[amyloid beta-protein (25-35) results in increased import into cell] which results in increased uptake of Ethidium]], in Hippocampus, Astrocytes (PMID 27757991)
- SR 144528 inhibits the reaction [the compound inhibits the reaction [[amyloid beta-protein (25-35) results in increased import into cell] which results in increased uptake of Ethidium]], in CA1 Region, Hippocampal, Pyramidal Cells (PMID 27757991)
- the compound inhibits the reaction [Virulence Factors results in decreased inhibitory postsynaptic potential], in Prefrontal Cortex, Pyramidal Cells (PMID 26993829)
- the compound results in decreased inhibitory postsynaptic potential, in Prefrontal Cortex, Pyramidal Cells (PMID 26993829)
- Rimonabant inhibits the reaction [the compound results in decreased inhibitory postsynaptic potential], in Prefrontal Cortex, Pyramidal Cells (PMID 26993829)
- the compound inhibits the reaction [[1-Methyl-4-phenyl-1,2,3,6-tetrahydropyridine affects lipid catabolic process] which results in increased abundance of Thiobarbituric Acid Reactive Substances], in Corpus Striatum (PMID 28092019)
- the compound inhibits the reaction [[1-Methyl-4-phenyl-1,2,3,6-tetrahydropyridine affects lipid catabolic process] which results in increased abundance of Thiobarbituric Acid Reactive Substances], in Substantia Nigra (PMID 28092019)
- the compound inhibits the reaction [1-Methyl-4-phenyl-1,2,3,6-tetrahydropyridine results in decreased locomotion involved in locomotory behavior] (PMID 28092019)
- the compound results in decreased locomotory behavior (PMID 31877572)
- AM 251 inhibits the reaction [the compound results in decreased locomotory behavior] (PMID 31877572)
- CNR1 protein affects the reaction [the compound results in decreased locomotory behavior] (PMID 31877572)
- GPR55 protein affects the reaction [the compound results in decreased locomotory behavior] (PMID 31877572)
- the compound results in increased long-term synaptic depression, in Ventral Tegmental Area, GABAergic Neurons (PMID 29038246)
- AM 251 inhibits the reaction [the compound results in increased long-term synaptic depression], in Ventral Tegmental Area, GABAergic Neurons (PMID 29038246)
- [CNR1 protein results in increased susceptibility to the compound] which results in increased membrane hyperpolarization, in Pituitary Gland, Cell Line, Tumor, Membranes (PMID 29730318)
- the compound affects negative regulation of cell population proliferation, in Embryo, Mammalian, Tumor Cells, Cultured (PMID 23552853)
- the compound results in increased negative regulation of cell population proliferation, in Insulin-Secreting Cells, Cell Line, Tumor (PMID 26967640)
- AM 251 inhibits the reaction [the compound results in increased negative regulation of cell population proliferation], in Insulin-Secreting Cells, Cell Line, Tumor (PMID 26967640)
- the compound results in increased negative regulation of excitatory postsynaptic potential, in Somatosensory Cortex, Neurons (PMID 27358460)
- the compound results in increased negative regulation of iron ion import across plasma membrane, in HEK293 Cells (PMID 27681840)
- the compound results in increased negative regulation of locomotion, in Body Regions (PMID 28807673)
- 4-(3-3,4-p-menthadien-(1,8)-yl)olivetol inhibits the reaction [the compound results in increased negative regulation of locomotion], in Body Regions (PMID 28807673)
- Cannabidiol inhibits the reaction [the compound results in increased negative regulation of locomotion], in Body Regions (PMID 28807673)
- the compound results in increased negative regulation of long-term synaptic depression, in Somatosensory Cortex, Neurons (PMID 27358460)
- [[BECN2 protein results in increased negative regulation of receptor recycling] which results in increased degradation of CNR1 protein] inhibits the reaction [the compound results in increased positive regulation of ERK1 and ERK2 cascade], in Embryo, Mammalian, Fibroblasts, Cells, Cultured (PMID 27305347)
- [[BECN2 protein results in increased negative regulation of receptor recycling] which results in increased degradation of CNR1 protein] inhibits the reaction [the compound results in increased positive regulation of JNK cascade], in Embryo, Mammalian, Fibroblasts, Cells, Cultured (PMID 27305347)
- the compound inhibits the reaction [amyloid beta-protein (25-35) results in increased neuron death], in CA1 Region, Hippocampal, Pyramidal Cells (PMID 27757991)
- [Rimonabant co-treated with SR 144528] inhibits the reaction [the compound inhibits the reaction [amyloid beta-protein (25-35) results in increased neuron death]], in CA1 Region, Hippocampal, Pyramidal Cells (PMID 27757991)
- Rimonabant inhibits the reaction [the compound inhibits the reaction [amyloid beta-protein (25-35) results in increased neuron death]], in CA1 Region, Hippocampal, Pyramidal Cells (PMID 27757991)
- SR 144528 inhibits the reaction [the compound inhibits the reaction [amyloid beta-protein (25-35) results in increased neuron death]], in CA1 Region, Hippocampal, Pyramidal Cells (PMID 27757991)
- the compound inhibits the reaction [[amyloid beta-protein (25-35) affects nitric oxide metabolic process] which results in increased abundance of Nitric Oxide], in Cerebral Cortex, Astrocytes, Cells, Cultured (PMID 27757991)
- the compound results in increased positive regulation of apoptotic process, in Insulin-Secreting Cells, Cell Line, Tumor (PMID 26967640)
- the compound affects positive regulation of cell death, in Embryo, Mammalian, Cell Line, Tumor (PMID 23552853)
- the compound results in increased positive regulation of clathrin-dependent endocytosis, in Neural Stem Cells, Cell Line, Tumor (PMID 27513693)
- [the compound results in increased positive regulation of clathrin-dependent endocytosis] which affects the localization of CNR1 protein, in Neural Stem Cells, Cell Line, Tumor (PMID 27513693)
- Chlorpromazine inhibits the reaction [the compound results in increased positive regulation of clathrin-dependent endocytosis], in Neural Stem Cells, Cell Line, Tumor (PMID 27513693)
- Chlorpromazine inhibits the reaction [[the compound results in increased positive regulation of clathrin-dependent endocytosis] which results in increased positive regulation of G protein-coupled receptor internalization], in Neural Stem Cells, Cell Line, Tumor (PMID 27513693)
- Chlorpromazine inhibits the reaction [[[the compound results in increased positive regulation of clathrin-dependent endocytosis] which results in increased positive regulation of G protein-coupled receptor internalization] which affects the localization of CNR1 protein], in Neural Stem Cells, Cell Line, Tumor (PMID 27513693)
- CNRIP1 protein inhibits the reaction [the compound results in increased positive regulation of clathrin-dependent endocytosis], in Neural Stem Cells, Cell Line, Tumor (PMID 27513693)
- CNRIP1 protein inhibits the reaction [[the compound results in increased positive regulation of clathrin-dependent endocytosis] which affects the localization of CNR1 protein], in Neural Stem Cells, Cell Line, Tumor (PMID 27513693)
- the compound inhibits the reaction [Bleomycin results in increased positive regulation of collagen biosynthetic process], in Skin (PMID 27228633)
- the compound results in increased positive regulation of ERK1 and ERK2 cascade, in Embryo, Mammalian, Fibroblasts, Cells, Cultured (PMID 27305347)
- the compound results in increased positive regulation of ERK1 and ERK2 cascade, in Brain (PMID 27305347)
- [the compound results in increased response to organic substance] inhibits the reaction [the compound results in increased positive regulation of ERK1 and ERK2 cascade], in Brain (PMID 27305347)
- BECN2 protein promotes the reaction [[the compound results in increased response to organic substance] inhibits the reaction [the compound results in increased positive regulation of ERK1 and ERK2 cascade]], in Brain (PMID 27305347)
- ginsenoside Rg2 inhibits the reaction [[the compound results in increased response to organic substance] inhibits the reaction [the compound results in increased positive regulation of ERK1 and ERK2 cascade]], in Brain (PMID 27305347)
- metarrestin inhibits the reaction [[the compound results in increased response to organic substance] inhibits the reaction [the compound results in increased positive regulation of ERK1 and ERK2 cascade]], in Brain (PMID 27305347)
- the compound results in increased positive regulation of G protein-coupled receptor internalization, in Neural Stem Cells, Cell Line, Tumor (PMID 27513693)
- [the compound results in increased positive regulation of G protein-coupled receptor internalization] which affects the localization of CNR1 protein, in Neural Stem Cells, Cell Line, Tumor (PMID 27513693)
- CNRIP1 protein inhibits the reaction [the compound results in increased positive regulation of G protein-coupled receptor internalization], in Neural Stem Cells, Cell Line, Tumor (PMID 27513693)
- CNRIP1 protein inhibits the reaction [[the compound results in increased positive regulation of G protein-coupled receptor internalization] which affects the localization of CNR1 protein], in Neural Stem Cells, Cell Line, Tumor (PMID 27513693)
- the compound results in increased positive regulation of GTP binding, in Cerebellum, Microsomes (PMID 27535976)
- the compound results in increased positive regulation of GTP binding, in Spinal Cord, Microsomes (PMID 27535976)
- CNR1 gene mutant form inhibits the reaction [the compound results in increased positive regulation of GTP binding], in Cerebellum, Microsomes (PMID 27535976)
- CNR1 gene mutant form inhibits the reaction [the compound results in increased positive regulation of GTP binding], in Spinal Cord, Microsomes (PMID 27535976)
- the compound results in increased positive regulation of JNK cascade, in Embryo, Mammalian, Fibroblasts, Cells, Cultured (PMID 27305347)
- the compound results in increased positive regulation of JNK cascade, in Brain (PMID 27305347)
- [the compound results in increased response to organic substance] inhibits the reaction [the compound results in increased positive regulation of JNK cascade], in Brain (PMID 27305347)
- BECN2 protein promotes the reaction [[the compound results in increased response to organic substance] inhibits the reaction [the compound results in increased positive regulation of JNK cascade]], in Brain (PMID 27305347)
- ginsenoside Rg2 inhibits the reaction [[the compound results in increased response to organic substance] inhibits the reaction [the compound results in increased positive regulation of JNK cascade]], in Brain (PMID 27305347)
- metarrestin inhibits the reaction [[the compound results in increased response to organic substance] inhibits the reaction [the compound results in increased positive regulation of JNK cascade]], in Brain (PMID 27305347)
- the compound inhibits the reaction [Bleomycin results in increased positive regulation of leukocyte chemotaxis], in Skin (PMID 27228633)
- the compound inhibits the reaction [[amyloid beta-protein (25-35) results in increased protein localization to cell surface] which affects the localization of GJA1 protein], in Cerebral Cortex, Astrocytes, Cells, Cultured (PMID 27757991)
- the compound inhibits the reaction [1-Methyl-4-phenyl-1,2,3,6-tetrahydropyridine results in increased protein oxidation], in Corpus Striatum (PMID 28092019)
- the compound inhibits the reaction [1-Methyl-4-phenyl-1,2,3,6-tetrahydropyridine results in increased protein oxidation], in Substantia Nigra (PMID 28092019)
- the compound results in increased regulation of cell cycle, in Insulin-Secreting Cells, Cell Line, Tumor (PMID 26967640)
- the compound results in decreased response to heat, in Tail (PMID 28592614, 30629988)
- CNR1 protein mutant form promotes the reaction [the compound results in decreased response to heat], in Tail (PMID 30629988)
- the compound results in increased response to organic substance, in Brain (PMID 27305347)
- the compound results in increased response to organic substance, in Extremities (PMID 27305347)
- [the compound results in increased response to organic substance] which results in decreased expression of CNR1 protein, in Brain (PMID 27305347)
- BECN2 protein promotes the reaction [the compound results in increased response to organic substance], in Brain (PMID 27305347)
- BECN2 protein promotes the reaction [[the compound results in increased response to organic substance] which results in decreased expression of CNR1 protein], in Brain (PMID 27305347)
- ginsenoside Rg2 inhibits the reaction [the compound results in increased response to organic substance], in Brain (PMID 27305347)
- ginsenoside Rg2 inhibits the reaction [[the compound results in increased response to organic substance] which results in decreased expression of CNR1 protein], in Brain (PMID 27305347)
- metarrestin inhibits the reaction [the compound results in increased response to organic substance], in Brain (PMID 27305347)
- metarrestin inhibits the reaction [[the compound results in increased response to organic substance] which results in decreased expression of CNR1 protein], in Brain (PMID 27305347)
- the compound affects response to toxic substance, in Embryo, Mammalian, Tumor Cells, Cultured (PMID 23552853)
- the compound analog results in decreased sensory perception of pain, in Tail (PMID 29311110)
- AM6538 inhibits the reaction [the compound analog results in decreased sensory perception of pain], in Tail (PMID 29311110)
- the compound results in decreased temperature homeostasis, in Body Regions (PMID 28807673)
- 4-(3-3,4-p-menthadien-(1,8)-yl)olivetol inhibits the reaction [the compound results in decreased temperature homeostasis], in Body Regions (PMID 28807673)
- Cannabidiol inhibits the reaction [the compound results in decreased temperature homeostasis], in Body Regions (PMID 28807673)
- the compound affects transmission of nerve impulse, in Brain, Neurons (PMID 26498506)
- PINK1 protein affects the reaction [the compound analog affects transmission of nerve impulse], in Brain, Neurons (PMID 26498506)
- the compound inhibits the reaction [[amyloid beta-protein (25-35) results in increased wide pore channel activity] which results in increased uptake of Ethidium], in Cerebral Cortex, Astrocytes, Cells, Cultured (PMID 27757991)
- the compound inhibits the reaction [[amyloid beta-protein (25-35) results in increased wide pore channel activity] which results in increased uptake of Ethidium], in Hippocampus, Astrocytes (PMID 27757991)
- the compound inhibits the reaction [[amyloid beta-protein (25-35) results in increased wide pore channel activity] which results in increased uptake of Ethidium], in CA1 Region, Hippocampal, Pyramidal Cells (PMID 27757991)
- Rimonabant inhibits the reaction [the compound inhibits the reaction [[amyloid beta-protein (25-35) results in increased wide pore channel activity] which results in increased uptake of Ethidium]], in Cerebral Cortex, Astrocytes, Cells, Cultured (PMID 27757991)
- Rimonabant inhibits the reaction [the compound inhibits the reaction [[amyloid beta-protein (25-35) results in increased wide pore channel activity] which results in increased uptake of Ethidium]], in Hippocampus, Astrocytes (PMID 27757991)
- Rimonabant inhibits the reaction [the compound inhibits the reaction [[amyloid beta-protein (25-35) results in increased wide pore channel activity] which results in increased uptake of Ethidium]], in CA1 Region, Hippocampal, Pyramidal Cells (PMID 27757991)
- SR 144528 inhibits the reaction [the compound inhibits the reaction [[amyloid beta-protein (25-35) results in increased wide pore channel activity] which results in increased uptake of Ethidium]], in Hippocampus, Astrocytes (PMID 27757991)
- SR 144528 inhibits the reaction [the compound inhibits the reaction [[amyloid beta-protein (25-35) results in increased wide pore channel activity] which results in increased uptake of Ethidium]], in CA1 Region, Hippocampal, Pyramidal Cells (PMID 27757991)

Compound: (3R)-((2,3-dihydro-5-methyl-3-((4-morpholinyl)methyl)pyrrolo-(1,2,3-de)-1,4-benzoxazin-6-yl)(1-naphthalenyl))methanone (MeSH C070417)
